Pathway figure: Pathways initiated by ACSL, FATP, and ACSBG isoforms
Paper: Long-chain acyl-CoA synthetases and fatty acid channeling. Douglas G. Mashek, et al. Future Lipidol. ;2(4):465-476. PMC2846691, F1
Text mining of the figure suggests these Homo sapiens genes: LPA, PC, PEPC

Caption: Pathways initiated by ACSL, FATP, and ACSBG isoforms. In addition to initiating the synthesis of triacylglycerol (TAG) and all the glycerophospholipids, acyl-CoAs are required for the synthesis of cholesterol esters, ceramide and sphingolipids, for fatty acid (FA) degradation pathways and for FA modification pathways of elongation and desaturation. Intermediates in the glycerolipid synthetic pathway, lysophosphatidic acid (LPA), phosphatidic acid (PA), and diacylglycerol (DAG) are intracellular signals. Both FA and acyl-CoAs are also intracellular signals and regulators of cellular physiology as well as purported ligands for PPAR and HNF4α transcription factors. G-3-P, glycerol-3-phosphate; PI, phosphatidylinositol; PG, phosphatidylglycerol; CL, cardiolipin; PE phosphatidylethanolamine; PC, phosphatidylcholine; PS, phosphatidylserine.
